1 reaction in ModelSEED biochemistry, ordered through shared intermediates.

1. NAD + Methanol <=> NADH + Formaldehyde + H+
  methanol:NAD+ oxidoreductase, rxn00430; EC 1.1.1.244

Name of this MetaCyc pathway: methanol oxidation to formaldehyde II
Classes: Methanol Oxidation; Alcohol Degradation; C1 Compound Utilization and Assimilation; Detoxification; Degradation/Utilization/Assimilation
Contained in: methanol oxidation to carbon dioxide